chlorophyllide b (cpd41194) in ModelSEED biochemistry

formula C35H31MgN4O6, charge -1; SMILES C=Cc1c(C)c2[n]3c1=CC1=[N+]4C(=Cc5c(C)c6c7[n]5[Mg-2]34[N+]3=C(C=2)[C@@H](C)[C@H](CCC(=O)[O-])C3=C7C(C(=O)OC)C6=O)C(CC)=C1C=O; InChIKey LBJIWCFFZCOJJY-UKEIUFBESA-M

ChEBI 83356

Formed in:
- NADPH + O2 + H+ + 7(1)-hydroxychlorophyllide a => 2 H2O + NADP + chlorophyllide b (rxn49456)
- NAD + 7(1)-hydroxychlorophyllide a <=> NADH + H+ + chlorophyllide b (rxn49643)
- NADP + 7(1)-hydroxychlorophyllide a <=> NADPH + H+ + chlorophyllide b (rxn49644)
- 2 NADPH + 2 O2 + 2 H+ + chlorophyllide a => 3 H2O + 2 NADP + chlorophyllide b (rxn49952)